NR2E3 (nuclear receptor subfamily 2 group E member 3)
Homo sapiens, CollecTRI2

Regulator class: DNA-binding transcription factor
Content: signed links from curated resources and from text mining of abstracts (ExTRI2); counts in brackets are statements of an increase or a decrease

Activated targets (9):
- KNTC1 (kinetochore associated 1): ExTRI2; PMID 22006320
- RBP3 (retinol binding protein 3): ExTRI2; PMID 23150378
- ESR1 (estrogen receptor 1): ExTRI2, TRRUST, GOA, SIGNOR, NTNU Curated (5 up, 0 down); PMID 22174013, 24066170, 24747967, 26149760
- RRM2 (ribonucleotide reductase regulatory subunit M2): ExTRI2; PMID 37277441
- RHO (rhodopsin): ExTRI2, TRRUST (5 up, 0 down); PMID 19898638, 15689355, 16868010, 23650562
- IL13RA2 (interleukin 13 receptor subunit alpha 2): ExTRI2 (2 up, 0 down); PMID 24747967
- TP53 (tumor protein p53): ExTRI2 (6 up, 0 down); PMID 22025681, 30991008
- NRL (neural retina leucine zipper): ExTRI2, GEREDB (2 up, 0 down); PMID 15190009, 21813656
- ROM1 (retinal outer segment membrane protein 1): ExTRI2; PMID 23650562

Repressed targets (5):
- AHR (aryl hydrocarbon receptor): ExTRI2 (3 up, 1 down); PMID 28878246
- CRX (cone-rod homeobox): ExTRI2, GEREDB (1 up, 1 down); PMID 15190009, 21813656
- EREG (epiregulin): ExTRI2 (5 up, 1 down); PMID 26149760
- NR2C2 (nuclear receptor subfamily 2 group C member 2): ExTRI2 (1 up, 1 down); PMID 37664670
- PRPH2 (peripherin 2): ExTRI2 (1 up, 1 down); PMID 18763016, 20447394

Targets with no sign in the literature, given a positive sign by the database's default rules (17):
- GNB3 (G protein subunit beta 3): ExTRI2; PMID 19379737
- RCVRN (recoverin): ExTRI2; PMID 21408158
- GNB1 (G protein subunit beta 1): ExTRI2; PMID 19379737
- NR2C1 (nuclear receptor subfamily 2 group C member 1): ExTRI2; PMID 21408158, 19379737
- NUPR1 (nuclear protein 1, transcriptional regulator): ExTRI2, NTNU Curated; PMID 21408158
- RGR (retinal G protein coupled receptor): ExTRI2; PMID 21408158
- GRK7 (G protein-coupled receptor kinase 7): ExTRI2; PMID 12601058
- PDE8A (phosphodiesterase 8A): ExTRI2; PMID 21408158
- OPN1SW (opsin 1, short wave sensitive): ExTRI2; PMID 19379737
- CIB2 (calcium and integrin binding family member 2): ExTRI2; PMID 15711797
- RS1 (retinoschisin 1): GEREDB; PMID 18927113
- GNAT2 (G protein subunit alpha transducin 2): ExTRI2; PMID 19379737
- NR1D1 (nuclear receptor subfamily 1 group D member 1): ExTRI2; PMID 19379737
- GRK1 (G protein-coupled receptor kinase 1): ExTRI2; PMID 12601058
- ROR1 (ROR family WNT receptor 1): ExTRI2; PMID 19379737
- FLT1 (fms related receptor tyrosine kinase 1): ExTRI2; PMID 24812550
- RARRES2 (retinoic acid receptor responder 2): ExTRI2, NTNU Curated; PMID 21408158
